KCNJ2 (Homo sapiens): relations recorded in PathBank
The pairs below are inferred automatically from reactions and complexes. Any citations are for those, not for the pair itself.

KCNJ2 catalyses a step that follows the step catalysed by SLC12A1 [PMID 7629105, 8640224, 9023774, 9230439, 9452476, 9831708 and 53 more].
KCNJ2 catalyses a step that precedes the step catalysed by SLC12A1 [PMID 7629105, 8640224, 9023774, 9230439, 9355073, 9452476 and 55 more].